Pathway figure: Significantly enriched GO terms and KEGG pathways of DEmiRNA-target DEmRNAs
Paper: Identification of differentially expressed miRNAs and mRNAs in synovial of osteoarthritis via RNA-sequencing. Yu Zhou, et al. BMC Med Genet. 2020;21:46. PMC7053084, F5

Caption: Significantly enriched GO terms and KEGG pathways of DEmiRNA-target DEmRNAs. a. BP, biological process; b. CC, cellular component; c. MF, molecular function. d-e KEGG pathways. d. PI3K-Akt signaling pathway. e. Pathways in cancer. The red and green rectangles represented the particles which regulated by the up- and down-regulated target DEmRNAs of DEmiRNAs, respectively. Appropriate copyright permission to use the signalling pathways was obtained
